Organism: Mus musculus

Ligands in cell-cell communication lists:
- Rln3 (Relaxin-3): listed by Baccin 2020, Cain 2020, CellChatDB v2, CellTalkDB, ConnectomeDB2025, LIANA mouse consensus, NicheNet v1, Skelly 2018, Yuzwa 2016; RLN signalling; secreted signaling; KEGG: mmu04080; inferred from the human pair; secreted ligand; curators' verdict: not expressed; PMID 25761609, 12506116, 16411781, 15649866, 14522968
- Rln1 (Prorelaxin 1): listed by Baccin 2020, Cain 2020, CellChatDB v2, ConnectomeDB2025, LIANA mouse consensus, NeuronChatDB, NicheNet v1, Yuzwa 2016; RLN signalling; secreted signaling; KEGG: mmu04080; Neuropeptide; inferred from the human pair; secreted ligand; curators' verdict: not expressed; PMID 16411781, 11809971, 12506116, 15649866
- Insl3 (Insulin-like 3): listed by CellChatDB v2, CellTalkDB, ConnectomeDB2025, LIANA mouse consensus, NicheNet v1; RLN signalling; secreted signaling; KEGG: mmu04080; inferred from the human pair; predicted; PMID 25761609, 16411781
- Insl5 (Insulin-like peptide INSL5): listed by CellChatDB v2, LIANA mouse consensus; RLN signalling; secreted signaling; KEGG: mmu04080
- Adcyap1 (Pituitary adenylate cyclase-activating polypeptide): listed by NicheNet v1; predicted
- Adm (Pro-adrenomedullin): listed by NicheNet v1; predicted
- Adm2 (Protein ADM2): listed by NicheNet v1; predicted
- Avp (Vasopressin-neurophysin 2-copeptin): listed by NicheNet v1; predicted
- Calca (Calcitonin gene-related peptide 1): listed by NicheNet v1; predicted
- Calcb (Calcitonin gene-related peptide 2): listed by NicheNet v1; predicted
- Cga (Glycoprotein hormones alpha chain): listed by NicheNet v1; predicted
- Crh (Corticotropin-releasing hormone): listed by NicheNet v1; predicted
- Fshb (Follitropin subunit beta): listed by NicheNet v1; predicted
- Gcg (Pro-glucagon): listed by NicheNet v1; predicted
- Ghrh (Somatoliberin): listed by NicheNet v1; predicted
- Gip (Gastric inhibitory polypeptide): listed by NicheNet v1; predicted
- Iapp (Islet amyloid polypeptide): listed by NicheNet v1; predicted
- Lhb (Lutropin subunit beta): listed by NicheNet v1; predicted
- Nps (Neuropeptide S): listed by NicheNet v1; predicted
- Pomc (Pro-opiomelanocortin): listed by NicheNet v1; predicted
- Pth (Parathyroid hormone): listed by NicheNet v1; predicted
- Pth2 (Tuberoinfundibular peptide of 39 residues): listed by NicheNet v1; predicted
- Pthlh (Parathyroid hormone-related protein): listed by NicheNet v1; predicted
- RLN2: listed by Yuzwa 2016
- Sct (Secretin): listed by NicheNet v1; predicted
- Tshb (Thyrotropin subunit beta): listed by NicheNet v1; predicted
- Vip (VIP peptides): listed by NicheNet v1; predicted

Receptor: Rxfp1
Protein name: Relaxin receptor 1